EC 7.4.2.2: ABC-type nonpolar-amino-acid transporter (BRENDA)

Protein:
- Bacteria, Penicillium chrysogenum, Penicillium chrysogenum Wisconsin 54-1255, Anabaena sp., Anabaena sp. PCC 7120, Saccharomyces cerevisiae, Homo sapiens, Fusarium oxysporum f. sp. cucumerinum, Arabidopsis thaliana, Staphylococcus aureus, Staphylococcus aureus USA300, Bacillus subtilis, Bacillus subtilis SMY, Oryza sativa Japonica Group [Kan 1995, Saier 1998, Trip 2004a, Trip 2004b, Picossi 2005, Sekito 2008, Uemura 2017, Lunprom 2015, Wang 2017, Kaiser 2015, Belitsky 2015, Barthelemy 2017, Fang 2021]
- New Zealand White male rabbits; Oryctolagus cuniculus [Sundaram 2007]
- clinical isolate, live genes encoded in the liv operon; Campylobacter jejuni, Campylobacter jejuni 81-176 [Ribardo 2011]
- gene aap1or At1g58360; Arabidopsis thaliana [Lee 2007]
- strain PCC 7120, ORFS salr4167 and alr3187 encoding BgtA and BgtB, and ORFs alr4167, alr4164, alr4165, and alr4166 encoding NatF, NatG, and NatH respectively; Anabaena sp. [Pernil 2008]

Natural substrates and products:
- AAP1 plays an important role for efficient use of nitrogen sources present in the rhizosphere; Arabidopsis thaliana [Lee 2007]
- amino acid compartmentalization in vacuoles is dynamically linked with such a homeostatic function for the maintenance of the cytosolic amino acid concentration in yeast; Saccharomyces cerevisiae [Sekito 2008]
- ATP + H2O + alanine/out -> ADP + phosphate + alanine/in (high activity); Anabaena sp. [Pernil 2008]
- ATP + H2O + alanine/out -> ADP + phosphate + alanine/in (neutral Na-amino acid cotransport, e.g. Na-alanine cotransport, is differentially regulated by glucocorticoids in the normal and chronically inflamed rabbit small intestine, treatment with MP reverses the reduction in Na-alanine cotransport in villus cells from the chronically inflamed intestine, secondary to restoration in the affinity for the amino acid without a change in the Vmax, overview); Oryctolagus cuniculus [Sundaram 2007]
- ATP + H2O + arginine/out -> ADP + phosphate + arginine/in; Anabaena sp. [Pernil 2008]
- ATP + H2O + glutamate/out -> ADP + phosphate + glutamate/in; Arabidopsis thaliana [Lee 2007]
- ATP + H2O + glutamine/out -> ADP + phosphate + glutamine/in; Anabaena sp. [Pernil 2008]
- ATP + H2O + glycine/out -> ADP + phosphate + glycine/in (high activity); Anabaena sp. [Pernil 2008]
- ATP + H2O + histidine/out -> ADP + phosphate + histidine/in; Anabaena sp., Arabidopsis thaliana [Pernil 2008, Lee 2007]
- ATP + H2O + L-leucine-[L-leucine-binding protein][side 1] -> ADP + phosphate + L-leucine[side 2] + [L-leucine-binding protein][side 1]; Homo sapiens [Barthelemy 2017]
- ATP + H2O + L-leucine/out -> ADP + phosphate + L-leucine/in (specificity of leucine-mediated transport by the LIV system of Campylobacter jejuni, overview. The LIV system is largely limited to leucine, isoleucine, and valine); Campylobacter jejuni, Campylobacter jejuni 81-176 [Ribardo 2011]
- ATP + H2O + L-proline-[L-proline-binding protein][side 1] -> ADP + phosphate + L-proline[side 2] + [L-proline-binding protein][side 1]; Arabidopsis thaliana [Wang 2017]
- ATP + H2O + L-tryptophan-[L-tryptophan-binding protein][side 1] -> ADP + phosphate + L-tryptophan[side 2] + [L-tryptophan-binding protein][side 1]; Homo sapiens [Uemura 2017]
- ATP + H2O + leucine/out -> ADP + phosphate + leucine/in; Anabaena sp. [Pernil 2008]
- ATP + H2O + lysine/out -> ADP + phosphate + lysine/in; Anabaena sp. [Pernil 2008]
- ATP + H2O + nonpolar amino acid-[nonpolar amino acid-binding protein][side 1] -> ADP + phosphate + nonpolar amino acid[side 2] + [nonpolar amino acid-binding protein][side 1]; Fusarium oxysporum f. sp. cucumerinum, Staphylococcus aureus, Staphylococcus aureus USA300 [Lunprom 2015, Kaiser 2015]
- ATP + H2O + nonpolar amino acid/out -> ADP + phosphate + nonpolar amino acid/in (AAP1 imports uncharged amino acids into roots of Arabidopsis thaliana, when these are supplied at ecologically relevant concentrations. Glutamate, histidine and neutral amino acids, including phenylalanine, are physiological substrates for AAP1, whereas aspartate, lysine and arginine are not); Arabidopsis thaliana [Lee 2007]
- ATP + H2O + nonpolar amino acid/out -> ADP + phosphate + nonpolar amino acid/in (neutral Na-amino acid cotransport is differentially regulated by glucocorticoids in the normal and chronically inflamed rabbit small intestine, overview); Oryctolagus cuniculus [Sundaram 2007]
- ATP + H2O + nonpolar amino acid/out -> ADP + phosphate + nonpolar amino acid/in (vacuolar compartmentalization of amino acids: basic amino acids, e.g. tyrosine, leucine and isoleucine, accumulate preferentially into vacuoles but acidic amino acids are almost excluded from them, the enzyme acts as part of selective machineries to transport the amino acids operating at the vacuolar membrane); Saccharomyces cerevisiae [Sekito 2008]
- ATP + H2O + nonpolar amino acid/out -> ADP + phosphate + nonpolar amino acid/in (whereas Bgt is dispensable for diazotrophic growth, N-II appears to contribute together with N-I to the diazotrophic physiology of this cyanobacterium); Anabaena sp. [Pernil 2008]
- ATP + H2O + phenylalanine/out -> ADP + phosphate + phenylalanine/in; Anabaena sp., Arabidopsis thaliana [Pernil 2008, Lee 2007]
- ATP + H2O + proline/out -> ADP + phosphate + proline/in; Anabaena sp. [Pernil 2008]
- ATP + H2O + serine/out -> ADP + phosphate + serine/in (best substrate); Anabaena sp. [Pernil 2008]
- ATP + H2O + unpolar amino acid-[unpolar amino acid-binding protein][side 1] -> ADP + phosphate + unpolar amino acid[side 2] + [unpolar amino acid-binding protein][side 1]; Bacillus subtilis, Bacillus subtilis SMY [Belitsky 2015]

Substrates and products:
- LIV proteins are involved in transport of other branched-chain amino acids but at more modest levels than observed for leucine, comparison of activities of wild-type and mutant strains, overview; Campylobacter jejuni, Campylobacter jejuni 81-176 [Ribardo 2011]
- contributes to the alpha-aminoadipic acid flux; Penicillium chrysogenum, Penicillium chrysogenum Wisconsin 54-1255 [Trip 2004a]
- substrate specificity of wild-type and mutant strains, overview; Anabaena sp. [Pernil 2008]
- the enzyme does not transport acidic amino acids like L-glutamate and L-aspartate; Fusarium oxysporum f. sp. cucumerinum [Lunprom 2015]
- the enzymes are responsible for the bulk of isoleucine and valine uptake and are also involved in leucine uptake; Bacillus subtilis, Bacillus subtilis SMY [Belitsky 2015]
- ATP + H2O + alanine/out -> ADP + phosphate + alanine/in; Oryctolagus cuniculus [Sundaram 2007]
- ATP + H2O + alpha-aminoadipic acid-[polar amino acid-binding protein][side 1] -> ADP + phosphate + alpha-aminoadipic acid[side 2] + [polar amino acid-binding protein][side 1]; Penicillium chrysogenum, Penicillium chrysogenum Wisconsin 54-1255 [Trip 2004a]
- ATP + H2O + aspartate/out -> ADP + phosphate + aspartate/in (low activity); Anabaena sp. [Pernil 2008]
- ATP + H2O + glutamate/out -> ADP + phosphate + glutamate/in (low activity); Anabaena sp. [Pernil 2008]
- ATP + H2O + L-alanine-[L-alanine-binding protein][side 1] -> ADP + phosphate + L-alanine[side 2] + [L-alanine-binding protein][side 1]; Fusarium oxysporum f. sp. cucumerinum [Lunprom 2015]
- ATP + H2O + L-isoleucine-[L-isoleucine-binding protein][side 1] -> ADP + phosphate + L-isoleucine[side 2] + [L-isoleucine-binding protein][side 1]; Bacillus subtilis, Bacillus subtilis SMY [Belitsky 2015]
- ATP + H2O + L-isoleucine-[L-isoleucine-binding protein][side 1] -> ADP + phosphate + L-isoleucine[side 2] + [L-isoleucine-binding protein][side 1] (substrate for isoforms BrnQ1 and BrnQ2); Staphylococcus aureus, Staphylococcus aureus USA300 [Kaiser 2015]
- ATP + H2O + L-isoleucine/out -> ADP + phosphate + L-isoleucine/in (19fold less transport compared to leucine); Campylobacter jejuni, Campylobacter jejuni 81-176 [Ribardo 2011]
- ATP + H2O + L-leucine-[L-leucine-binding protein][side 1] -> ADP + phosphate + L-leucine[side 2] + [L-leucine-binding protein][side 1]; Bacillus subtilis, Bacillus subtilis SMY [Belitsky 2015]
- ATP + H2O + L-leucine-[L-leucine-binding protein][side 1] -> ADP + phosphate + L-leucine[side 2] + [L-leucine-binding protein][side 1] (substrate for isoform BrnQ1); Staphylococcus aureus, Staphylococcus aureus USA300 [Kaiser 2015]
- ATP + H2O + L-leucine/out -> ADP + phosphate + L-leucine/in; Campylobacter jejuni, Campylobacter jejuni 81-176 [Ribardo 2011]
- ATP + H2O + L-proline-[L-proline-binding protein][side 1] -> ADP + phosphate + L-proline[side 2] + [L-proline-binding protein][side 1]; Fusarium oxysporum f. sp. cucumerinum [Lunprom 2015]
- ATP + H2O + L-proline-[L-valine-binding protein][side 1] -> ADP + phosphate + L-proline[side 2] + [L-proline-binding protein][side 1]; Oryza sativa Japonica Group [Fang 2021]
- ATP + H2O + L-threonine-[L-threonine-binding protein][side 1] -> ADP + phosphate + L-threonine[side 2] + [L-threonine-binding protein][side 1]; Fusarium oxysporum f. sp. cucumerinum [Lunprom 2015]
- ATP + H2O + L-valine-[L-valine-binding protein][side 1] -> ADP + phosphate + L-valine[side 2] + [L-lvaline-binding protein][side 1]; Fusarium oxysporum f. sp. cucumerinum [Lunprom 2015]
- ATP + H2O + L-valine-[L-valine-binding protein][side 1] -> ADP + phosphate + L-valine[side 2] + [L-valine-binding protein][side 1]; Bacillus subtilis, Bacillus subtilis SMY, Oryza sativa Japonica Group [Belitsky 2015, Fang 2021]
- ATP + H2O + L-valine-[L-valine-binding protein][side 1] -> ADP + phosphate + L-valine[side 2] + [L-valine-binding protein][side 1] (substrate for isoform BrnQ1); Staphylococcus aureus, Staphylococcus aureus USA300 [Kaiser 2015]
- ATP + H2O + L-valine/out -> ADP + phosphate + L-valine/in (45fold less transport compared to leucine); Campylobacter jejuni [Ribardo 2011]
- ATP + H2O + nonpolar amino acid/out -> ADP + phosphate + nonpolar amino acid/in; Bacteria, Oryctolagus cuniculus, Anabaena sp., Arabidopsis thaliana, Campylobacter jejuni, Campylobacter jejuni 81-176 [Kan 1995, Saier 1998, Sundaram 2007, Pernil 2008, Lee 2007, Ribardo 2011]
- ATP + H2O + nonpolar amino acid/out -> ADP + phosphate + nonpolar amino acid/in (Arg, Lys, His, Phe, Trp, Tyr, Gln, Asn, Ile and Leu are actively transported into vacuoles by several different transporters, overview. VBA family enzymes transport basic amino acids, such as arginine, histidine and lysine, into yeast vacuoles); Saccharomyces cerevisiae [Sekito 2008]

Cofactors:
- ATP; Saccharomyces cerevisiae [Sekito 2008]

Activators (+):
- methylprednisolone (stimulates Na-alanine cotransport in the normal intestine, mechanism of stimulation is secondary to an increase in cotransporter numbers without an alteration in the affinity for the amino acid. Treatment with MP reverses the reduction in Na-alanine cotransport in villus cells from the chronically inflamed intestine, secondary to restoration in the affinity for the amino acid without a change in the Vmax, overview); Oryctolagus cuniculus [Sundaram 2007]

Inhibitors (-):
- FTY720 (i.e. 2-amino-2-[2-(4-octylphenyl)]-1,3-propanediol hydrochloride or fingolimod) promotes endocytosis of the enzyme in HeLa cells, this is preceded by loss of its transport activity; Homo sapiens [Barthelemy 2017]
- leucine does not inhibit alpha-aminoadipic acid transport via PcDIP5; Penicillium chrysogenum [Trip 2004a]

KM:
- 0.00093 mM for L-isoleucine-[L-isoleucine-binding protein][side 1] (isoform BrnQ1, at 37°C, pH not specified in the publication); Staphylococcus aureus [Kaiser 2015]
- 0.00162 mM for L-leucine-[L-leucine-binding protein][side 1] (isoform BrnQ1, at 37°C, pH not specified in the publication); Staphylococcus aureus [Kaiser 2015]
- 0.00179 mM for L-valine-[L-valine-binding protein][side 1] (isoform BrnQ1, at 37°C, pH not specified in the publication); Staphylococcus aureus [Kaiser 2015]
- 0.0041 mM for L-isoleucine-[L-isoleucine-binding protein][side 1] (BcaP, at 26°C, pH not specified in the publication); Bacillus subtilis [Belitsky 2015]
- 0.00894 mM for L-isoleucine-[L-isoleucine-binding protein][side 1] (isoform BrnQ2, at 37°C, pH not specified in the publication); Staphylococcus aureus [Kaiser 2015]
- 0.016 mM for L-isoleucine-[L-isoleucine-binding protein][side 1] (BraB, at 26°C, pH not specified in the publication); Bacillus subtilis [Belitsky 2015]
- 0.8 mM for alpha-aminoadipic acid-[polar amino acid-binding protein][side 1]; Penicillium chrysogenum [Trip 2004a]

Function:
- malfunction (deletion of isoform BrnQ2 results in increased virulence, including severe kidney pathology); Staphylococcus aureus [Kaiser 2015]
- physiological function (LivJ and LivK are required for optimal commensal colonization of the chick ceca); Campylobacter jejuni [Ribardo 2011]
- physiological function (isoform BrnQ1 is required for Staphylococcus aureus strain USA300 fitness in vivo); Staphylococcus aureus [Kaiser 2015]
- physiological function (overexpression of two different splicing variants of AAP4 significantly increases rice tillering and grain yield as result of enhancing the neutral amino acid concentrations of Val, Pro, Thr and Leu. AAP4 RNAi and mutant lines display opposite trends compared with overexpresing lines. Exogenous Val or Pro at 0.5 mM significantly promote the bud outgrowth of lines overexpressing an AAP4a splicing variant, and exogenous Val or Pro at 2.0 mM significantly enhance the bud outgrowth of lines overexpressing splicing variant AAP4b. Val or Pro at different concentrations are specifically transported and accumulate in these overexpressing lines); Oryza sativa Japonica Group [Fang 2021]
- physiological function (the enzyme contributes to salt stress-induced proline uptake from exogenous sources. In addition, proline uptake promotes salt tolerance in Arabidopsis seedlings); Arabidopsis thaliana [Wang 2017]

Expression:
- higher expression occurs in subsp. indica, which produces more tillers and higher grain yield than does subsp. japonica; Oryza sativa Japonica Group [Fang 2021]
- livJ expression is not induced by leucine; Campylobacter jejuni [Ribardo 2011]
- up-regulated (enzyme expression is induced by salt stress and abscisic acid, but not by L-proline); Arabidopsis thaliana [Wang 2017]
- up-regulated (enzyme transcription is upregulated 1.44fold after rapamycin treatment for 6 h); Fusarium oxysporum f. sp. cucumerinum [Lunprom 2015]

Localisation:
- cellular and subcellular location of the Bgt and N-II transporters, in nitrate-grown filaments, the recombinant GFP-tagged proteins are observed in all the cells of the filament, with a somewhat higher signal in the periphery than in the centre of the cells and, especially, in the intercellular septa, overview; Anabaena sp. [Pernil 2008]
- membrane; Anabaena sp., Homo sapiens [Pernil 2008, Uemura 2017]
- nucleus; Oryza sativa Japonica Group [Fang 2021]
- plasma membrane; Arabidopsis thaliana, Oryza sativa Japonica Group [Lee 2007, Wang 2017, Fang 2021]
- vacuolar membrane; Saccharomyces cerevisiae, Fusarium oxysporum f. sp. cucumerinum [Sekito 2008, Lunprom 2015]

Source tissue:
- cellular and subcellular location of the Bgt and N-II transporters, N-I that is expressed only in vegetative cells, while the Bgt and N-II systems are present in both vegetative cells and heterocysts, overview; Anabaena sp. [Pernil 2008]
- epidermal cell (of roots and root hairs); Arabidopsis thaliana [Lee 2007]
- flower; Arabidopsis thaliana [Wang 2017]
- HEK-293T cell; Homo sapiens [Uemura 2017]
- HeLa cell; Homo sapiens [Barthelemy 2017]
- heterocyst; Anabaena sp. [Pernil 2008]
- leaf (blade and sheath, at the reproductive stage); Oryza sativa Japonica Group [Fang 2021]
- panicle (at the reproductive stage); Oryza sativa Japonica Group [Fang 2021]
- root; Arabidopsis thaliana [Lee 2007, Wang 2017]
- root (tip and lateral root at vgetative stage); Oryza sativa Japonica Group [Fang 2021]
- root hair; Arabidopsis thaliana [Lee 2007]
- root tip; Arabidopsis thaliana [Lee 2007]
- seedling; Arabidopsis thaliana [Wang 2017]
- seedling (in cotyledons only); Arabidopsis thaliana [Lee 2007]
- silique; Arabidopsis thaliana [Wang 2017]
- small intestine (from normal and chronically inflamed rabbits); Oryctolagus cuniculus [Sundaram 2007]
- stem; Arabidopsis thaliana [Wang 2017]
- stem (at the reproductive stage); Oryza sativa Japonica Group [Fang 2021]
- tiller (young tiller bud); Oryza sativa Japonica Group [Fang 2021]
- vegetative cell; Anabaena sp. [Pernil 2008]

Variants:
- construction of deletion mutants of ORFs encoding BgtA, BgtB, NatF, NatG, and NatH, all showing altered substrate specificity compared to the wild-type enzyme, amino acid release and diazotrophy in the mutants, overview; Anabaena sp. [Pernil 2008]
- generation of diverse liv gene deletion mutant strains, DELTAlivJ mutant shows a 10fold reduction in leucine transport, DELTAlivK mutant shows 43fold reduction compared to the wild-type activity, deletion of both livJ and livK reduces the transport of leucine to over 200fold lower than that for wild-type cells. Also deletion of other liv gene either individually, e.g., DELTAlivH, DELTAlivM, DELTAlivG, or DELTAlivF, or as paired double mutants essentially abolishes transport of leucine. Deletion of both livJ and livK as well as both permeases or ATPases results in abolishment of transport of isoleucine and valine; Campylobacter jejuni [Ribardo 2011]
- identification of an Arabidopsis thaliana mutant that is deficient in the amino acid permease 1 and resistant to 10 mM phenylalanine and a range of other amino acids; Arabidopsis thaliana [Lee 2007]
- mutants of the open reading frames are strongly affected in the transport of Pro, Phe, Leu and Gly and also impaired in the transport of Ala and Ser; Anabaena sp. [Picossi 2005]
- N81K (the mutation completely abrogates tryptophan import without any abnormalities in the expression or localization); Homo sapiens [Uemura 2017]

Subunits:
- ORFsalr4167 and alr3187 encode, respectively, an ATPase subunit, BgtA, and a composite protein bearing periplasmic substrate-binding and transmembrane domains, BgtB, of an ABC-type high-affinity basic amino acid uptake transporter Bgt. ORF alr4167 is clustered with ORFs alr4164, alr4165 and alr4166 that encode a periplasmic substrate-binding protein, NatF, and transmembrane proteins NatG and NatH respectively. The NatF, NatG, NatH and BgtA proteins constitute an ABC-type uptake transporter for acidic and neutral polar amino acids, N-II, Bgt and N-II transport systems thus share the ATPase subunit, BgtA; Anabaena sp. [Pernil 2008]
- x * 95000, SDS-PAGE; Arabidopsis thaliana [Wang 2017]

Cloning:
- expressed in a deletion mutant for the high-affinity tryptophan permease Tat2 in Saccharomyces cerevisiae; Homo sapiens [Uemura 2017]
- expressed in Saccharomyces cerevisiae strain STY4109; Fusarium oxysporum f. sp. cucumerinum [Lunprom 2015]
- expression in Saccharomyces cerevisiae mutant M4276; Penicillium chrysogenum [Trip 2004a]
- gene aap1; Arabidopsis thaliana [Lee 2007]
- ORFsalr4167 and alr3187 encode, respectively, an ATPase subunit, BgtA, and a composite protein bearing periplasmic substrate-binding and transmembrane domains, BgtB, of an ABC-type high-affinity basic amino acid uptake transporter Bgt. ORF alr4167 is clustered with ORFs alr4164, alr4165 and alr4166 that encode a periplasmic substrate-binding protein, NatF, and transmembrane proteins NatG and NatH respectively. The NatF, NatG, NatH and BgtA proteins constitute an ABC-type uptake transporter for acidic and neutral polar amino acids, N-II, Bgt and N-II transport systems thus share the ATPase subunit, BgtA. Structure of the strain PCC 7120 genomic regions carrying the bgtB gene and the natF-natG-natH-bgtA gene cluster, overview, expression of the Bgt and N-II transporters as GFP-tagged proteins in strain PCC 7120; Anabaena sp. [Pernil 2008]

Application:
- N-I permease is necessary for normal growth of Anabaena sp. on N2, plays a role in the diazotrophic filament specifically in vegetative cells, the products of Anabaena open reading frames all1046, all1047, all1284, alr1834 and all2912 are putative elements of the neutral amino acid permease; Anabaena sp. [Picossi 2005]
- the aromatic and neutral aliphatic amino acid permease PcMtr is unrelated to the amino acid permease family, which includes most amino acid permeases in fungi; Penicillium chrysogenum [Trip 2004b]

Names used:
- the vacuolar amino acid transporters belong to the AVT family or the VBA family of enzymes; Saccharomyces cerevisiae [Sekito 2008]
- AAP1; Arabidopsis thaliana [Lee 2007, Wang 2017]
- Aap4; Oryza sativa Japonica Group [Fang 2021]
- ABC-type high-affinity basic amino acid uptake transporter; Anabaena sp. [Pernil 2008]
- acidic amino acid permease; Penicillium chrysogenum [Trip 2004a]
- amino acid permease 1; Arabidopsis thaliana [Lee 2007, Wang 2017]
- ATB0; Oryctolagus cuniculus [Sundaram 2007]
- ATPase; Anabaena sp. [Pernil 2008]
- AVT3; Fusarium oxysporum f. sp. cucumerinum [Lunprom 2015]
- BCAA permease; Bacillus subtilis [Belitsky 2015]
- BCAA transporter; Staphylococcus aureus [Kaiser 2015]
- BcaP; Bacillus subtilis [Belitsky 2015]
- BGT; Anabaena sp. [Pernil 2008]
- BraB; Bacillus subtilis [Belitsky 2015]
- branched-chain amino acid transporter; Campylobacter jejuni, Staphylococcus aureus [Ribardo 2011, Kaiser 2015]
- BrnQ; Bacillus subtilis [Belitsky 2015]
- BrnQ1; Staphylococcus aureus [Kaiser 2015]
- BrnQ2; Staphylococcus aureus [Kaiser 2015]
- FOXG_11334; Fusarium oxysporum f. sp. cucumerinum [Lunprom 2015]
- high-affinity tryptophan permease; Homo sapiens [Uemura 2017]
- Lat1; Homo sapiens [Barthelemy 2017]
- MCT10; Homo sapiens [Uemura 2017]
- neutral amino acid permease N-I; Anabaena sp. [Picossi 2005]
- PcDIP5; Penicillium chrysogenum [Trip 2004a]
- PRE1; Arabidopsis thaliana [Wang 2017]
- SLC7A5; Homo sapiens [Barthelemy 2017]
- TAT1; Homo sapiens [Uemura 2017]
- vacuolar amino acid transporter; Saccharomyces cerevisiae [Sekito 2008]
- vacuolar neutral amino acid transporter; Fusarium oxysporum f. sp. cucumerinum [Lunprom 2015]

References:
[Kan 1995] Kan, G.; Dassa, E.; Saurin, N.; Hofnung, M.; Saier, M.H. Phylogenetic analyses of the ATP-binding constituents of bacterial extracytoplasmic receptor-dependent ABC-type nutrient uptake permeases (1995), Res. Microbiol., 146, 271-278.
[Saier 1998] Saier, M.H. Molecular phylogeny as a basis for the classification of transport proteins from bacteria, archaea and eukarya (1998), Adv. Microb. Physiol., 40, 81-136.
[Trip 2004a] Trip, H.; Evers, M.E.; Kiel, J.A.; Driessen, A.J. Uptake of the b-lactam precursor a-aminoadipic acid in Penicillium chrysogenum is mediated by the acidic and the general amino acid permease (2004), Appl. Environ. Microbiol., 70, 4775-4783.
[Trip 2004b] Trip, H.; Evers, M.E.; Driessen, A.J. PcMtr, an aromatic and neutral aliphatic amino acid permease of Penicillium chrysogenum (2004), Biochim. Biophys. Acta, 1667, 167-173.
[Picossi 2005] Picossi, S.; Montesinos, M.L.; Pernil, R.; Lichtle, C.; Herrero, A.; Flores, E. ABC-type neutral amino acid permease N-I is required for optimal diazotrophic growth and is repressed in the heterocysts of Anabaena sp. strain PCC 7120 (2005), Mol. Microbiol., 57, 1582-1592.
[Sundaram 2007] Sundaram, U.; Wisel, S.; Coon, S. Neutral Na-amino acid cotransport is differentially regulated by glucocorticoids in the normal and chronically inflamed rabbit small intestine (2007), Am. J. Physiol., 292, G467-G474.
[Pernil 2008] Pernil, R.; Picossi, S.; Mariscal, V.; Herrero, A.; Flores, E. ABC-type amino acid uptake transporters Bgt and N-II of Anabaena sp. strain PCC 7120 share an ATPase subunit and are expressed in vegetative cells and heterocysts (2008), Mol. Microbiol., 67, 1067-1080.
[Lee 2007] Lee, Y.H.; Foster, J.; Chen, J.; Voll, L.M.; Weber, A.P.; Tegeder, M. AAP1 transports uncharged amino acids into roots of Arabidopsis (2007), Plant J., 50, 305-319.
[Sekito 2008] Sekito, T.; Fujiki, Y.; Ohsumi, Y.; Kakinuma, Y. Novel families of vacuolar amino acid transporters (2008), IUBMB Life, 60, 519-525.
[Ribardo 2011] Ribardo, D.A.; Hendrixson, D.R. Analysis of the LIV system of Campylobacter jejuni reveals alternative roles for LivJ and LivK in commensalism beyond branched-chain amino acid transport (2011), J. Bacteriol., 193, 6233-6243.
[Uemura 2017] Uemura, S.; Mochizuki, T.; Kurosaka, G.; Hashimoto, T.; Masukawa, Y.; Abe, F. Functional analysis of human aromatic amino acid transporter MCT10/TAT1 using the yeast Saccharomyces cerevisiae (2017), Biochim. Biophys. Acta, 1859, 2076-2085 .
[Lunprom 2015] Lunprom, S.; Pongcharoen, P.; Sekito, T.; Kawano-Kawada, M.; Kakinuma, Y.; Akiyama, K. Characterization of vacuolar amino acid transporter from Fusarium oxysporum in Saccharomyces cerevisiae (2015), Biosci. Biotechnol. Biochem., 79, 1972-1979 .
[Wang 2017] Wang, T.; Chen, Y.; Zhang, M.; Chen, J.; Liu, J.; Han, H.; Hua, X. Arabidopsis amino acid permease1 contributes to salt stress-induced proline uptake from exogenous sources (2017), Front. Plant Sci., 8, 2182 .
[Kaiser 2015] Kaiser, J.; Omer, S.; Sheldon, J.; Welch, I.; Heinrichs, D. Role of BrnQ1 and BrnQ2 in branched-chain amino acid transport and virulence in Staphylococcus aureus (2015), Infect. Immun., 83, 1019-1029 .
[Belitsky 2015] Belitsky, B.R. Role of branched-chain amino acid transport in Bacillus subtilis CodY activity (2015), J. Bacteriol., 197, 1330-1338 .
[Barthelemy 2017] Barthelemy, C.; Barry, A.O.; Twyffels, L.; Andre, B. FTY720-induced endocytosis of yeast and human amino acid transporters is preceded by reduction of their inherent activity and TORC1 inhibition (2017), Sci. Rep., 7, 13816 .
[Fang 2021] Fang, Z.; Wu, B.; Ji, Y. The amino acid transporter OsAAP4 contributes to rice tillering and grain yield by regulating neutral amino acid allocation through two splicing variants (2021), Rice (N. Y.), 14, 002.